Category: Laminin subunits
Organism: Homo sapiens
Source: HGNC, mainclass

Members (12):
LAMA1, LAMA2, LAMA3, LAMA4, LAMA5, LAMB1, LAMB2, LAMB3, LAMB4, LAMC1, LAMC2, LAMC3